Organism: Homo sapiens
Source: DisGeNet, disease

Members (5):
- AQP1, CFTR, PKHD1, SCT, SLC4A2

Category: Choledochal Cyst, Type I